Curated chemical-gene interactions, Comparative Toxicogenomics Database
Organism: Electrophorus electricus

The compound results in decreased activity of protein:
- CHAT (PMID 15795686)

Interactions in context:
- Dimercaprol inhibits the reaction [the compound results in decreased activity of CHAT protein] (PMID 15795686)

Compound: Mercury (MeSH D008628)
